adenine deaminase
EC 3.5.4.2
Class: Hydrolases > Acting on carbon-nitrogen bonds, other than peptide bonds > In cyclic amidines
Systematic name: adenine aminohydrolase
Also called: adenase; adenine aminase; ADase

[Reaction]
* adenine + H2O = hypoxanthine + NH3

[Reactions in KEGG]
* Adenine + H2O <=> Hypoxanthine + Ammonia (R01244)

[Substrates]
* adenine; H2O

[Products]
* hypoxanthine; NH3

[Pathways]
* Purine metabolism (map00230)
* Metabolic pathways (map01100)

[Orthologs]
* adenine deaminase (ade, K21053): budding yeast AAH1
* adenine deaminase (ade, K01486): E. coli adeD

[History]
* EC 3.5.4.2 created 1961

[References]
* Blauch M et al. A study of xanthine oxidase of rat blood. J Biol Chem 130:471-486 (1939)
* Heppel LA et al. Adenine deaminase of Azotobacter vinelandii. J Am Chem Soc 79:630-633 (1957)
